# HISTIDINE_BIOSYNTHESIS

Organism: Arabidopsis thaliana
Source: PlantGSEA

histidine biosynthesis

Genes (11):
- HISN6B (HISTIDINE BIOSYNTHESIS 6B)
- APG10 (Aldolase-type TIM barrel family protein)
- ATP-PRT2 (ATP phosphoribosyl transferase 2)
- IMPL2 (inositol monophosphatase family protein)
- HDH (histidinol dehydrogenase)
- IGPD (imidazoleglycerol-phosphate dehydratase)
- ATP-PRT1 (ATP phosphoribosyl transferase 1)
- HISN5B (HISTIDINE BIOSYNTHESIS 5B)
- AT-IE (histidine biosynthesis bifunctional protein (HISIE))
- AT-HF (HIS HF)
- HPA1 (histidinol phosphate aminotransferase 1)

Collection: other
